Reaction: UDPglucose + Dioleoylglycerol <-> UDP + 3-O-beta-D-Glucopyranosyl-sn-1,2-dioleoylglycerol (SABIO-RK)

Mycoplasma genitalium: Hexosyltransferases (EC 2.4.1), MG335.2 (Q9ZB73). Source: Expression and characterization of a Mycoplasma genitalium glycosyltransferase in membrane glycolipid biosynthesis: potential target against mycoplasma infections (PMID 21835921).
  Dioleoylglycerol + UDPglucose => UDP + 3-O-beta-D-Glucopyranosyl-sn-1,2-dioleoylglycerol; rate law Michaelis-Menten; recombinant; pH 8, 35 °C; concentration(UDPglucose) 0 to 0.001 M, concentration(Dioleoylglycerol) 0.00125 M, kcat/Km(UDPglucose) 3100 ± 800 M^-1 s^-1, Km(UDPglucose) 8.7e-05 ± 1.6e-05 M, concentration(unknown compound) 5e-08 to 3.5e-07 M, kcat 0.27 ± 0.02 s^-1